AKT(PKB)-TOR signaling ( Insulin receptor signaling (C. elegans) )

Organism: Caenorhabditis elegans
Source: INOH (Pathway Commons 12) MI0037095

Contains the pathways:
- AKT(PKB) activation signaling ( Insulin receptor signaling (C. elegans) ) (followed by: )

References, PMID: 16899554, 17419990, 19159343

Steps, following the curated links (steps without a link are placed after those that make their inputs):

(1) Dephosphorylation
PIP3 => PIP2
Compartment: plasma membrane (intrinsic to internal side of plasmamembrane)
Enzyme or catalyst: DAF-18 [cytosol]
Where:
  PIP3 = 1-phosphatidyl-1D-myo-inositol 3,4,5-trisphosphate
  PIP2 = 1-phosphatidyl-1D-myo-inositol 4,5-bisphosphate
References, PMID: 16899554, 17364197, 17988211, 19159343

(2) Activation
LET-363 => LET-363_act
Compartment: cytosol
References, PMID: 17419990, 16899554

Members (sub-pathways included) (4): age-1, akt-1, let-363, pdk-1
Homo sapiens genes: O44405